# EXO1-MLH1-PCNA complex

Organism: Homo sapiens

## Subunits
Exonuclease 1 (EXO1, UniProt Q9UQ84), EC 3.1.-.-. 5'->3' double-stranded DNA exonuclease which may also possess a cryptic 3'->5' double-stranded DNA exonuclease activity. Functions in DNA mismatch repair (MMR) to excise mismatch-containing DNA tracts directed by strand breaks located either 5' or 3' to the mismatch. Also exhibits endonuclease activity against 5'-overhanging flap structures similar to those generated by displacement synthesis when DNA polymerase encounters the 5'-end of a downstream Okazaki fragment. Required for somatic hypermutation (SHM) and class switch recombination (CSR) of immunoglobulin genes. Essential for male and female meiosis.
DNA mismatch repair protein Mlh1 (MLH1, UniProt P40692). Heterodimerizes with PMS2 to form MutL alpha, a component of the post-replicative DNA mismatch repair system (MMR). DNA repair is initiated by MutS alpha (MSH2-MSH6) or MutS beta (MSH2-MSH6) binding to a dsDNA mismatch, then MutL alpha is recruited to the heteroduplex. Assembly of the MutL-MutS-heteroduplex ternary complex in presence of RFC and PCNA is sufficient to activate endonuclease activity of PMS2. It introduces single-strand breaks near the mismatch and thus generates new entry points for the exonuclease EXO1 to degrade the strand containing the mismatch. DNA methylation would prevent cleavage and therefore assure that only the newly mutated DNA strand is going to be corrected. MutL alpha (MLH1-PMS2) interacts physically with the clamp loader subunits of DNA polymerase III, suggesting that it may play a role to recruit the DNA polymerase III to the site of the MMR. Also implicated in DNA damage signaling, a process which induces cell cycle arrest and can lead to apoptosis in case of major DNA damages. Heterodimerizes with MLH3 to form MutL gamma which plays a role in meiosis.
Proliferating cell nuclear antigen (PCNA, UniProt P12004)